Candidate Homo sapiens genes, from OCR of the figure and alias matching: DCN, SMAD4, ID3, ID1, ID2, ID4, TGFBR2, TGFBR1, TGFB2, BMPR1A, BMPR2

Caption: Transcript expression of BMP signaling pathway members. The diagram indicates cellular locations of differentially expressed genes in the BMP signaling pathway in prostate stromal cells. Decorin, a negative regulator of TGFβ signaling, is produced by stromal cells, which may result in autocrine regulation of the pathway. BMP4 and BMP5 are produced by stromal cells and may be responsible for paracrine regulation of Inhibitor of Differentiation (ID) gene expression in the prostate.
Paper: Transcriptomes of human prostate cells. Asa J Oudes, et al. BMC Genomics. 2006;7:92-92. PMC1553448, Figure 7
Pathway figure: Transcript expression of BMP signaling pathway members
